Increased, Cardiac stress leads to Heart failure
Key event relationship 3292, AOP-Wiki
Upstream event: Increased, Cardiac stress
Downstream event: Heart failure

Taxa (evidence): fish (high)
Life stages: All life stages (high)
Sex: Unspecific (high)

Part of:
- Decreased Sodium/Potassium ATPase activity leads to Heart failure (AOP 539)

Description:
Cardiac stress results in increased blood pressure, heart rate, and stroke volume, with increased probability of heart failure. While short-term increases in heart workload due to bursts in activity are normal, here we are focused on chronic cardiac stress leading to cardiac failure. Increased risk of heart failure is generally inferred rather than increasing cardiac stress to the point of heart failure and mortality.

Evidence collection:
This Key Event Relationship was developed as part of an Environmental Protection Agency effort to represent putative AOPs from peer-reviewed literature which were heretofore unrepresented in the AOP-Wiki. Brix et al. (2022) focused on identifying Adverse Outcome Pathways associated with chronic copper exposure in aquatic vertebrates through review of existing literature, and provided initial network analysis.
Cited empirical studies are focused on blood viscosity and cardiac stress in freshwater fish, in support of development of AOP 539 for Brix et al. (2022) content.
Authors of KER 3292 did a further evaluation of published peer-reviewed literature to provide additional evidence in support of the key event relationship.

Biological plausibility:
Cardiac stress has been studied by increases in physical activity, as well as chemical stressors. Chronic cardiac stress causes greater risk of heart failure due to overwork, damage, and exertion demands exceeding heart capabilities.

Empirical evidence:
Species | Duration | Dose | Increased cardiac stress? | Increased heart failure? | Summary | Citation
Rainbow trout (Oncorhynchus mykiss) | 24 hours | 4.9 umol/L copper | yes | yes | Adult trout showed increased cardiac stress with statistically significant increased heart rate, dorsal aortic blood pressure and mortality for all exposed fish. | Wilson and Taylor (1993)

Taxonomic applicability:
Life Stage: Applies to all life stages; not specific to any life stage.
Sex: Applies to both males and females; not sex-specific.
Taxonomic: Freshwater true chordates, with evidence primarily from fish.

References:
Brix, K.V., De Boeck, G., Baken, S., and Fort, D.J. 2022. Adverse Outcome Pathways for Chronic Copper Toxicity to Fish and Amphibians. Environmental Toxicology and Chemistry 41(12): 2911-2927.
Wilson, R.W. and Taylor, E.W. 1993. The physiological responses of freshwater rainbow trout, Oncorhynchus mykiss, during acutely lethal copper exposure. Journal of Comparative Physiology B 163:38-47.
NOTE: Italics indicate edits from John Frisch September 2024